Organism: Bacillus cereus (strain ATCC 14579 / DSM 31 / CCUG 7414 / JCM 2152 / NBRC 15305 / NCIMB 9373 / NCTC 2599 / NRRL B-3711)

Member: Phosphoenolpyruvate carboxykinase (ATP), gene pckA (BC_4762), UniProt Q816Q7, EC 4.1.1.49
  oxaloacetate + ATP = phosphoenolpyruvate + ADP + CO2 [RHEA:18617]
  Cofactors: Mn(2+)
  Location: Cytoplasm
  Evidence for the pathway: by sequence model
Member: Glucose-6-phosphate isomerase, gene pgi (BC_4898), UniProt Q816G0, EC 5.3.1.9
  alpha-D-glucose 6-phosphate = beta-D-fructose 6-phosphate [RHEA:11816]
  Location: Cytoplasm
  Evidence for the pathway: by sequence model
Member: Triosephosphate isomerase, gene tpiA (BC_5137), UniProt P60180, EC 5.3.1.1
  D-glyceraldehyde 3-phosphate = dihydroxyacetone phosphate [RHEA:18585]
  Location: Cytoplasm
  Function: Involved in the gluconeogenesis. Catalyzes stereospecifically the conversion of dihydroxyacetone phosphate (DHAP) to D-glyceraldehyde-3-phosphate (G3P).
  Evidence for the pathway: by sequence model

Pathway: gluconeogenesis (carbohydrate biosynthesis) in Bacillus cereus (strain ATCC 14579 / DSM 31 / CCUG 7414 / JCM 2152 / NBRC 15305 / NCIMB 9373 / NCTC 2599 / NRRL B-3711).
